Reaction: H+ + H2O2 + Reduced 3-acetylpyridine-adenine dinucleotide <-> 2 H2O + 3-Acetylpyridine-adenine dinucleotide (SABIO-RK)

Enterococcus faecalis: NADH peroxidase (EC 1.11.1.1), npr (P37062). Source: Analysis of the kinetic and redox properties of the NADH peroxidase R303M mutant: correlation with the crystal structure (PMID 10956025).
  - H2O2 + H+ + Reduced 3-acetylpyridine-adenine dinucleotide => 3-Acetylpyridine-adenine dinucleotide + H2O
  values for mutant R303M, pH 7.0, 5.0 °C: Km(H2O2) 0.0001 M, kcat(H2O2) 0.1 s^-1
Enterococcus faecalis: NADH peroxidase (EC 1.11.1.1), npr (P37062). Source: Kinetic mechanism and nucleotide specificity of NADH peroxidase (PMID 3124762).
  - H2O2 + H+ + Reduced 3-acetylpyridine-adenine dinucleotide => H2O + 3-Acetylpyridine-adenine dinucleotide; rate law Michaelis-Menten; pH 7.5, 25 °C; Km(Reduced 3-acetylpyridine-adenine dinucleotide) 7e-06 M, Vmax 0.0003503 mol s^-1 g^-1, concentration(H2O2) 0.001 M
Enterococcus faecalis: NADH peroxidase (EC 1.11.1.1), npr (P37062). Source: Analysis of the kinetic mechanism of enterococcal NADH peroxidase reveals catalytic roles for NADH complexes with both oxidized and two-electron-reduced enzyme forms (PMID 7578008).
  - H+ + H2O2 + Reduced 3-acetylpyridine-adenine dinucleotide => 3-Acetylpyridine-adenine dinucleotide + H2O; pH 7, 5 °C; Km(Reduced 3-acetylpyridine-adenine dinucleotide) 2.7e-06 M, kcat 8.5 s^-1, concentration(unknown compound) 5e-08 to 1e-07 M
  - Reduced 3-acetylpyridine-adenine dinucleotide + H2O2 + H+ => 3-Acetylpyridine-adenine dinucleotide + H2O; pH 8.5, 5 °C; concentration(unknown compound) 5e-08 to 1e-07 M, kcat 1.5 s^-1